RHEA:77723: a neolactoside nLc6Cer(d18:1(4E)) + GDP-beta-L-fucose = a neolactoside V(3)-alpha-Fuc-nLc6Cer(d18:1(4E)) + GDP + H(+)

Participants:
- a neolactoside nLc6Cer(d18:1(4E)) [β-D-Gal-(1→4)-β-D-GlcNAc-(1→3)-β-D-Gal-(1→4)-β-D-GlcNAc-(1→3)-β-D-Gal-(1→4)-β-D-Glc-(1↔1')-Cer]: CHEBI:61610; formula C59H102N3O33R, charge 0; SMILES *C(=O)N[C@@H](CO[C@@H]1O[C@H](CO)[C@@H](O[C@@H]2O[C@H](CO)[C@H](O)[C@H](O[C@@H]3O[C@H](CO)[C@@H](O[C@@H]4O[C@H](CO)[C@H](O)[C@H](O[C@@H]5O[C@H](CO)[C@@H](O[C@@H]6O[C@H](CO)[C@H](O)[C@H](O)[C@H]6O)[C@H](O)[C@H]5NC(C)=O)[C@H]4O)[C@H](O)[C@H]3NC(C)=O)[C@H]2O)[C@H](O)[C@H]1O)[C@H](O)/C=C/CCCCCCCCCCCCC
- GDP-beta-L-fucose [GDP-β-L-fucose(2−)]: CHEBI:57273; formula C16H23N5O15P2, charge -2; SMILES C[C@@H]1O[C@H](OP(=O)([O-])OP(=O)([O-])OC[C@H]2O[C@@H](n3cnc4c(=O)[nH]c(N)nc43)[C@H](O)[C@@H]2O)[C@@H](O)[C@H](O)[C@@H]1O
- a neolactoside V(3)-alpha-Fuc-nLc6Cer(d18:1(4E)) [β-D-Galp-(1→4)-[α-L-Fucp-(1→3)]-β-D-GlcpNAc-(1→3)-β-D-Galp-(1→4)-β-D-GlcpNAc-(1→3)-β-D-Galp-(1→4)-β-D-Glcp-(1↔1')-Cer]: CHEBI:133551; formula C65H112N3O37R, charge 0; SMILES *C(=O)N[C@@H](CO[C@@H]1O[C@H](CO)[C@@H](O[C@@H]2O[C@H](CO)[C@H](O)[C@H](O[C@@H]3O[C@H](CO)[C@@H](O[C@@H]4O[C@H](CO)[C@H](O)[C@H](O[C@@H]5O[C@H](CO)[C@@H](O[C@@H]6O[C@H](CO)[C@H](O)[C@H](O)[C@H]6O)[C@H](O[C@@H]6O[C@@H](C)[C@@H](O)[C@@H](O)[C@@H]6O)[C@H]5NC(C)=O)[C@H]4O)[C@H](O)[C@H]3NC(C)=O)[C@H]2O)[C@H](O)[C@H]1O)[C@H](O)/C=C/CCCCCCCCCCCCC
- GDP [GDP(3−)]: CHEBI:58189; formula C10H12N5O11P2, charge -3; SMILES Nc1nc2c(ncn2[C@@H]2O[C@H](COP(=O)([O-])OP(=O)([O-])[O-])[C@@H](O)[C@H]2O)c(=O)[nH]1
- H(+) [hydron]: CHEBI:15378; formula H, charge 1; SMILES [H+]
Reaction SMILES (left to right): *C(=O)N[C@@H](CO[C@@H]1O[C@H](CO)[C@@H](O[C@@H]2O[C@H](CO)[C@H](O)[C@H](O[C@@H]3O[C@H](CO)[C@@H](O[C@@H]4O[C@H](CO)[C@H](O)[C@H](O[C@@H]5O[C@H](CO)[C@@H](O[C@@H]6O[C@H](CO)[C@H](O)[C@H](O)[C@H]6O)[C@H](O)[C@H]5NC(C)=O)[C@H]4O)[C@H](O)[C@H]3NC(C)=O)[C@H]2O)[C@H](O)[C@H]1O)[C@H](O)/C=C/CCCCCCCCCCCCC.C[C@@H]1O[C@H](OP(=O)([O-])OP(=O)([O-])OC[C@H]2O[C@@H](N3/C=N\C4=C3N=C(N)NC4=O)[C@H](O)[C@@H]2O)[C@@H](O)[C@H](O)[C@@H]1O>>*C(=O)N[C@@H](CO[C@@H]1O[C@H](CO)[C@@H](O[C@@H]2O[C@H](CO)[C@H](O)[C@H](O[C@@H]3O[C@H](CO)[C@@H](O[C@@H]4O[C@H](CO)[C@H](O)[C@H](O[C@@H]5O[C@H](CO)[C@@H](O[C@@H]6O[C@H](CO)[C@H](O)[C@H](O)[C@H]6O)[C@H](O[C@@H]6O[C@@H](C)[C@@H](O)[C@@H](O)[C@@H]6O)[C@H]5NC(C)=O)[C@H]4O)[C@H](O)[C@H]3NC(C)=O)[C@H]2O)[C@H](O)[C@H]1O)[C@H](O)/C=C/CCCCCCCCCCCCC.NC1=NC2=C(N=CN2[C@@H]2O[C@H](COP(=O)([O-])OP(=O)([O-])[O-])[C@@H](O)[C@H]2O)C(=O)N1.[H+]
Status: approved, chemically balanced.
Specific form of: a neolactoside nLc6Cer + GDP-beta-L-fucose = beta-D-Gal-(1->4)-[alpha-L-Fuc-(1->3)]-beta-D-GlcNAc-(1->3)-beta-D-Gal-(1->4)-beta-D-GlcNAc-(1->3)-beta-D-Gal-(1->4)-beta-D-Glc-(1<->1')-Cer + GDP + H(+) (RHEA:48368)

Literature: PMID:17604274
